A lipid-related gene of Homo sapiens (LIPID MAPS Proteome Database).

EC Number: 2.8.2.5
Summary: The protein encoded by this gene belongs to the sulfotransferase 2 family. It is localized to the golgi membrane, and catalyzes the transfer of sulfate to position 4 of the N-acetylgalactosamine (GalNAc) residue of chondroitin and desulfated dermatan sulfate. Chondroitin sulfate constitutes the predominant proteoglycan present in cartilage, and is distributed on the surfaces of many cells and extracellular matrices. Alternatively spliced transcript variants differing only in their 5' UTRs have been found for this gene. [provided by RefSeq, Aug 2011]
Catalytic Activity: 3'-phosphoadenylyl sulfate + chondroitin = adenosine 3',5'-bisphosphate + chondroitin 4'-sulfate.
Function: Catalyzes the transfer of sulfate to position 4 of the N-acetylgalactosamine (GalNAc) residue of chondroitin and desulfated dermatan sulfate. Chondroitin sulfate constitutes the predominant proteoglycan present in cartilage and is distributed on the surfaces of many cells and extracellular matrices. Activity toward partially desulfated dermatan sulfate is however lower. Does not form 4, 6-di-O-sulfated GalNAc when chondroitin sulfate C is used as an acceptor.
Similarity: Belongs to the sulfotransferase 2 family.
Subcellular Location: Golgi apparatus membrane ; Single-pass type II membrane protein .
Tissue Specificity: Widely expressed. Expressed a high level in spinal chord, heart, spleen, thyroid, pituitary gland, adrenal gland, peripheral blood leukocytes, thymus, lung, small intestine, fetal kidney, fetal spleen and fetal lung.
KEGG pathways: Glycosaminoglycan biosynthesis - chondroitin sulfate / dermatan sulfate
BioCyc pathways: chondroitin sulfate biosynthesis (late stages)
Reactome pathways: Chondroitin sulfate biosynthesis; Chondroitin sulfate/dermatan sulfate metabolism
GO function: 3'-phosphoadenosine 5'-phosphosulfate binding (NAS); chondroitin 4-sulfotransferase activity (IDA)
GO process: carbohydrate biosynthetic process (IEA); carbohydrate metabolic process (TAS); chondroitin sulfate biosynthetic process (IDA); chondroitin sulfate metabolic process (TAS); dermatan sulfate biosynthetic process (IDA); glycosaminoglycan metabolic process (TAS); small molecule metabolic process (TAS)
GO component: Golgi membrane (TAS); integral component of Golgi membrane (NAS); membrane (IDA)
Domains: Carbohydrate sulfotransferase-related; Sulfotransferase

Name of this entry: CHST12, carbohydrate (chondroitin 4) sulfotransferase 12 (Homo sapiens).